Organism: Homo sapiens
Source: CORUM
Cell line: HEK293 cells
Purification: coimmunoprecipitation; two hybrid array
Reference: PMID 12060745

Subunits (2):
- KCNF1 (potassium voltage-gated channel modifier subfamily F member 1): Voltage-gated potassium channel regulatory subunit KCNF1
- KCNV2 (potassium voltage-gated channel modifier subfamily V member 2): Potassium voltage-gated channel subfamily V member 2

Complex: KCNF1-KCNV2 complex
Functions: voltage-gated potassium channel activity; potassium ion transmembrane transport
